# Zinc ABC transporter complex
Organism: Escherichia coli K-12
Complex Portal accession: CPX-4407
Also called: ZnuABC complex
Assembly: Heteropentamer

High affinity zinc transporter. Member of the ATP-binding cassette (ABC) superfamily of transporters, prokaryote-type (PK-type) subfamily. The expression of znuABC is repressed by the zinc uptake regulator, Zur, which acts as a dimer, containing four zinc ions in its active repressor form, when it competes with RNA polymerase for znuABC promoter occupancy.

Properties: ATP-binding cassette (ABC) transporters are integral membrane proteins that actively transport molecules across the lipid membrane against a concentration gradient, using the energy derived from the hydrolysis of ATP. ABC transporters are composed of two transmembrane domains (TMDs) which are the integral membrane proteins and two nucleotide binding domain (NBDs) proteins associated with the TMDs on one side of the membrane. The TMDs form the transport channel and consist of several membrane-spanning alpha-helices. The NBDs bind and hydrolyse ATP. ATP binding induces conformational changes in the NBDs, forcing them into closer contact and forming the characteristic nucleotide sandwich dimer. This then causes a conformational change in the TMDs which results in the opening of the transport channel. The PK-type ABC transporters are importers that require additional periplasmic binding proteins to recruit substrates from the extracellular space and deliver them to the core transporter. Typically each component in PK-type ABC transporters is a separate protein, arising from an individual gene in an operon coding for the complete transporter.

Gene Ontology: zinc ion import across plasma membrane (GO:0071578); ATPase activity (GO:0016887); ATPase-coupled zinc transmembrane transporter activity (GO:0015633); ATP binding (GO:0005524); ATP-binding cassette (ABC) transporter complex, substrate-binding subunit-containing (GO:0055052); membrane (GO:0016020)

Components:
1. znuC (Zinc import ATP-binding protein ZnuC, UniProt P0A9X1), 2 copies
2. znuA (High-affinity zinc uptake system protein ZnuA, UniProt P39172), 1 copy
3. znuB (High-affinity zinc uptake system membrane protein ZnuB, UniProt P39832), 2 copies

Ligands: Zinc (CHEBI:27363)
EC: 7.2.2.20
Rhea reactions: RHEA:29795
Evidence: biological system reconstruction evidence based on inference from background scientific knowledge used in manual assertion (ECO:0005547)
References: PMID 25808337, PMID 9680209, PMID 18634750